Hepatocellular carcinoma
Organism: Homo sapiens
Source: CPAD, cancer

Members (159):
1. ACKR3, ADAM17, AGO2, ATAD2, AXL, BAIAP2L1, BDKRB2, BMI1, BMP4, BNIP3, BSG, CAB39, CASC2, CCL18, CCL5, CDKN2A, CFLAR, CHSY1, CXCL8, CYLD, DDT, DGKA, DIRAS3, DKK1, DKK4, DLC1, EGF, EGR1, EMP3, EPHA1, FAM83D, FAM9C, FBXW7, FGF2, FRAT1, FZD7, GAB2, GLI1, GOLPH3, GPC3, GPSM2, GSK3B, GSTA4, HEYL, HIF1A, HNF1B, HNF4A, HNRNPA2B1, HOXB7, HOXB9
2. HPCAL1, HSP90B1, HSPA4, HSPB1, HSPB6, HSPB8, HTATIP2, ID1, IER2, IFNA13, IFNB1, IL37, IL6, ITGB1, ITGB4, JUN, KIF14, KLB, KLF6, LCN2, LIFR, LZTS1, MACC1, MMP2, MSI2, MT1H, MTA1, MTDH, MUC1, MUS81, NANOG, NDRG2, NLRC5, NMI, NOTCH1, NOTCH3, NOX1, NPY1R, NR4A3, NRSN2, NTS, OPN3, OTX1, PAX3, PCDH10, PCDH17, PCDH20, PHACTR4, POFUT1, POU2F1
3. POU5F1, PRC1, PRKCA, PRKD2, PRPF19, PTCH1, PTEN, PTK2B, RAB17, RAB31, RAB5A, RACK1, RASSF1, RCN2, RNF181, ROBO1, RRM2B, S100A9, SERPINA5, SFRP1, SH3BP1, SIRT6, SLC25A5, SLC7A11, SMARCA5, SMC4, SNAI1, SND1, SOCS1, SOX1, SOX17, SP1, SPAG9, SPINK1, SPP1, ST3GAL6, ST6GAL1, STAT3, STC1, STK26, SULF1, SYNJ2BP, TFPI2, TGFB1, THY1, TLN1, TLR4, TNFAIP8, TNFSF10, TP53INP1
4. UBD, UNC119, URGCP, USP22, XRCC5, YAP1, YBX1, ZBTB7A, ZNF331